Caption: Modulation of both the NO/cGMP and PI3K/Akt antiapoptotic signals in MCF-10A human mammary epithelial cells, was elicited by pharmacological intervention using pathway inhibitors (e.g. LY294002 and KT5823) or pathway activators (e.g. 8-Br-cGMP). Attenuation of the antiapoptotic NO/cGMP signaling pathway revealed the ability of estrogens to elicit apoptosis via extranuclear ER. In the absence of NO/cGMP-mediated control, the activation of this extranuclear ER mediated a rapid estrogenic cell death signal that was blocked by inhibition of MPT or inhibition of caspase-3. For a full description of pharmacological agents, mechanisms of action, and abbreviations used, please see Materials and Methods.
Paper: Estrogen-Induced Apoptosis of Breast Epithelial Cells Is Blocked by NO/cGMP and Mediated by Extranuclear Estrogen Receptors. Irida Kastrati, et al. Endocrinology. 2010 Dec;151(12):5602-5616. PMC2999489, Figure 9
Pathway figure: Both the NO/cGMP and PI3K/Akt antiapoptotic signals in MCF-10A human mammary epithelial cells, was elicited by pharmacological intervention using pathway inhibitors (e.g
